# centractin
KEGG ortholog K16575
Symbol: ACTR1, ARP1

Pathways:
* Phagosome (map04145)
* Motor proteins (map04814)
* Amyotrophic lateral sclerosis (map05014)
* Huntington disease (map05016)
* Pathways of neurodegeneration - multiple diseases (map05022)
* Salmonella infection (map05132)

Functional classification:
* KEGG Orthology (KO) > Brite Hierarchies > Protein families: genetic information processing > Chromosome and associated proteins
* KEGG Orthology (KO) > Brite Hierarchies > Protein families: signaling and cellular processes > Cytoskeleton proteins
* KEGG Orthology (KO) > Brite Hierarchies > Protein families: signaling and cellular processes > Exosome
* Chromosome and associated proteins > Eukaryotic type > Centrosome formation proteins > Microtubules and associated factors > Dynactin complex
* Cytoskeleton proteins > Eukaryotic cytoskeleton proteins > Actin filaments / Microfilaments > Actins > Actin-related proteins
* Exosome > Exosomal proteins > Exosomal proteins of bladder cancer cells

Genes in model organisms:
* Homo sapiens (human): ACTR1B, ACTR1A
* Mus musculus (house mouse): Actr1b, Actr1a
* Drosophila melanogaster (fruit fly): Arp1
* Caenorhabditis elegans (nematode): arp-1
* Saccharomyces cerevisiae (budding yeast): ARP1
* Rattus norvegicus (rat): Actr1a, Actr1b
* Danio rerio (zebrafish): actr1b
* Schizosaccharomyces pombe (fission yeast): arp1

Cross-references:
* COG: COG5277

References:
* Clark SW et al. Beta-centractin: characterization and distribution of a new member of the centractin family of actin-related proteins. Mol Biol Cell 5:1301-10 (1994) PMID:7696711
* Fouquet J et al. ARP1 in Golgi organisation and attachment of manchette microtubules to the nucleus during mammalian spermatogenesis. J Cell Sci 113 ( Pt 5):877-86 (2000)
